Organism: Lactococcus lactis subsp. cremoris (strain MG1363)

Sub-pathway: L-histidine from 5-phospho-alpha-D-ribose 1-diphosphate
Step 1 of 9: ATP phosphoribosyltransferase, gene hisG (llmg_1296), UniProt A2RKS3, EC 2.4.2.17
  1-(5-phospho-beta-D-ribosyl)-ATP + diphosphate = 5-phospho-alpha-D-ribose 1-diphosphate + ATP [RHEA:18473]
  Location: Cytoplasm
  Function: Catalyzes the condensation of ATP and 5-phosphoribose 1-diphosphate to form N'-(5'-phosphoribosyl)-ATP (PR-ATP). Has a crucial role in the pathway because the rate of histidine biosynthesis seems to be controlled primarily by regulation of HisG enzymatic activity.
  Evidence for the pathway: by sequence model
Step 1 of 9: ATP phosphoribosyltransferase regulatory subunit, gene hisZ (llmg_1297), UniProt A2RKS4
  Location: Cytoplasm
  Function: Required for the first step of histidine biosynthesis. May allow the feedback regulation of ATP phosphoribosyltransferase activity by histidine.
  Evidence for the pathway: by sequence model
Step 4 of 9: 1-(5-phosphoribosyl)-5-[(5-phosphoribosylamino)methylideneamino] imidazole-4-carboxamide isomerase, gene hisA (llmg_1291), UniProt A2RKR8, EC 5.3.1.16
  1-(5-phospho-beta-D-ribosyl)-5-[(5-phospho-beta-D-ribosylamino)methylideneamino]imidazole-4-carboxamide = 5-[(5-phospho-1-deoxy-D-ribulos-1-ylimino)methylamino]-1-(5-phospho-beta-D-ribosyl)imidazole-4-carboxamide [RHEA:15469]
  Location: Cytoplasm
  Evidence for the pathway: by sequence model
Step 5 of 9: Imidazole glycerol phosphate synthase subunit HisF, gene hisF (llmg_1290), UniProt A2RKR7, EC 4.3.2.10
  5-[(5-phospho-1-deoxy-D-ribulos-1-ylimino)methylamino]-1-(5-phospho-beta-D-ribosyl)imidazole-4-carboxamide + L-glutamine = D-erythro-1-(imidazol-4-yl)glycerol 3-phosphate + 5-amino-1-(5-phospho-beta-D-ribosyl)imidazole-4-carboxamide + L-glutamate + H(+) [RHEA:24793]
  Location: Cytoplasm
  Function: IGPS catalyzes the conversion of PRFAR and glutamine to IGP, AICAR and glutamate. The HisF subunit catalyzes the cyclization activity that produces IGP and AICAR from PRFAR using the ammonia provided by the HisH subunit.
  Evidence for the pathway: by sequence model
Step 6 of 9: Imidazoleglycerol-phosphate dehydratase, gene hisB (llmg_1294), UniProt A2RKS1, EC 4.2.1.19
  D-erythro-1-(imidazol-4-yl)glycerol 3-phosphate = 3-(imidazol-4-yl)-2-oxopropyl phosphate + H2O [RHEA:11040]
  Location: Cytoplasm
  Evidence for the pathway: by sequence model
Step 7 of 9: Histidinol-phosphate aminotransferase, gene hisC (llmg_1298), UniProt A2RKS5, EC 2.6.1.9
  L-histidinol phosphate + 2-oxoglutarate = 3-(imidazol-4-yl)-2-oxopropyl phosphate + L-glutamate [RHEA:23744]
  Cofactors: pyridoxal 5'-phosphate
  Evidence for the pathway: by sequence model

Pathway: L-histidine biosynthesis (amino-acid biosynthesis) in Lactococcus lactis subsp. cremoris (strain MG1363).
